MNXR195044: 1-acylglycerol-3-phosphate O-acyltransferase

Reaction: 1-Palmitoyl-2-lysophosphatidylglycerol (MNXM1137362) + (9Z,12Z)-octadecadienoyl-CoA (MNXM735506) = CoA (MNXM727276) + 1-hexadecanoyl-2-(9Z,12Z-octadecadienoyl)-sn-glycero-3-phospho-(1'-sn-glycerol) (MNXM73664)
Not balanced or not checked.
Compounds:
- 1-Palmitoyl-2-lysophosphatidylglycerol (MNXM1137362; sabiorkM:31791)
- (9Z,12Z)-octadecadienoyl-CoA (MNXM735506; chebi:57383), C39H62N7O17P3S, charge -4, SMILES CCCCC/C=C\C/C=C\CCCCCCCC(=O)SCCNC(=O)CCNC(=O)[C@H](O)C(C)(C)COP(=O)([O-])OP(=O)([O-])OC[C@H]1O[C@@H](N2C=NC3=C2N=CN=C3N)[C@H](O)[C@@H]1OP(=O)([O-])[O-]
- CoA (MNXM727276; chebi:57287), C21H32N7O16P3S, charge -4, SMILES CC(C)(COP(=O)([O-])OP(=O)([O-])OC[C@H]1O[C@@H](N2C=NC3=C2N=CN=C3N)[C@H](O)[C@@H]1OP(=O)([O-])[O-])[C@@H](O)C(=O)NCCC(=O)NCCS
- 1-hexadecanoyl-2-(9Z,12Z-octadecadienoyl)-sn-glycero-3-phospho-(1'-sn-glycerol) (MNXM73664; chebi:72840), C40H74O10P, charge -1, SMILES CCCCC/C=C\C/C=C\CCCCCCCC(=O)O[C@H](COC(=O)CCCCCCCCCCCCCCC)COP(=O)([O-])OC[C@@H](O)CO
EC numbers: 2.3.1.51 (1-acylglycerol-3-phosphate O-acyltransferase)

The same reaction in each source database:
- SABIO-RK 15638: Linoleoyl-CoA + 1-Palmitoyl-2-lysophosphatidylglycerol = Coenzyme A + 1-Palmitoyl-2-linoleoyl phosphatidylglycerol
